Candidate Homo sapiens genes, from OCR of the figure and alias matching: GSDMD, GSDMB, NLRP3, GSDME, GSDMC

Caption: Major pathways activating pyroptosis. Four distinct forms of pyroptosis have been identified: canonical, noncanonical, apoptotic caspase-mediated, and granzyme-mediated pyroptosis. Each pathway is defined by specific sensors, adaptor and effector proteins, and culminates in cell death accompanied by the release of proinflammatory cytokines
Paper: Inflammasomes and pyroptosis in cancer: mechanisms and therapeutic advances. Wonhyoung Seo, et al. J Hematol Oncol. 2025;18(NA). PMC12751675, F3
Pathway figure: Major pathways activating pyroptosis
